Relations between molecules in a Homo sapiens pathway from Biofactoid.
Pathway Commons derived these pairs by rule from the database's reactions. Any PMIDs belong to those reactions, and may not test the pair.

SRC changes the state of RAPGEF1 [PMID 10318861, 10976102, 12734187, 14551197, 15320955, 18957052 and 7 more].
SRC controls phosphorylation of RAPGEF1 [PMID 10318861, 12734187, 14551197, 15320955, 18957052, 20581864 and 6 more].
CRKL interacts with RAPGEF1 [PMID 8621483, 8943292, 9067577, 9129019, 9178909, 9311917 and 15 more].

Genes (3): CRKL, RAPGEF1, SRC

Pathway: Crk proteins activate the Rap1 guanine nucleotide exchange factor C3G by segregated adaptor-dependent and -independent mechanisms.